MNXR168270: reaction in the MetaNetX namespace

Reaction: AH2 (MNXM1105763) + an N-acyleicosasphinganine (MNXM119991) + O2 (MNXM735438) = A (MNXM35) + an N-acyleicosasphing-4-enine (MNXM727274) + 2 H2O (WATER)
Not balanced or not checked.

The same reaction in each source database:
- Rhea 43104: an N-acyleicosasphinganine + AH2 + O2 = an N-acyleicosasphing-4-enine + A + 2 H2O
